L-lysine biosynthesis via DAP pathway in Neisseria meningitidis serogroup B (strain ATCC BAA-335 / MC58)

Class: Amino-acid biosynthesis

Sub-pathway: (S)-tetrahydrodipicolinate from L-aspartate
Step 2 of 4: Aspartate-semialdehyde dehydrogenase, gene asd (NMB2079), UniProt P30903, EC 1.2.1.11
  L-aspartate 4-semialdehyde + phosphate + NADP(+) = 4-phospho-L-aspartate + NADPH + H(+) [RHEA:24284]
  Function: Catalyzes the NADPH-dependent formation of L-aspartate-semialdehyde (L-ASA) by the reductive dephosphorylation of L-aspartyl-4-phosphate.
  Evidence for the pathway: by sequence model
Step 3 of 4: 4-hydroxy-tetrahydrodipicolinate synthase, gene dapA (NMB0929), UniProt Q9JZR4, EC 4.3.3.7
  L-aspartate 4-semialdehyde + pyruvate = (2S,4S)-4-hydroxy-2,3,4,5-tetrahydrodipicolinate + H2O + H(+) [RHEA:34171]
  Regulation: Is allosterically feedback inhibited by lysine; the N.meningitidis enzyme is significantly more sensitive to lysine than the E.coli enzyme. Shows substrate inhibition by (S)-ASA, with a Ki of 1.7 mM.
  Location: Cytoplasm
  Evidence for the pathway: by sequence model
Step 4 of 4: 4-hydroxy-tetrahydrodipicolinate reductase, gene dapB (NMB0203), UniProt Q9K1F1, EC 1.17.1.8
  (S)-2,3,4,5-tetrahydrodipicolinate + NAD(+) + H2O = (2S,4S)-4-hydroxy-2,3,4,5-tetrahydrodipicolinate + NADH + H(+) [RHEA:35323]
  (S)-2,3,4,5-tetrahydrodipicolinate + NADP(+) + H2O = (2S,4S)-4-hydroxy-2,3,4,5-tetrahydrodipicolinate + NADPH + H(+) [RHEA:35331]
  Location: Cytoplasm
  Evidence for the pathway: by sequence model

Sub-pathway: LL-2,6-diaminopimelate from (S)-tetrahydrodipicolinate (succinylase route)
Step 1 of 3: 2,3,4,5-tetrahydropyridine-2,6-dicarboxylate N-succinyltransferase, gene dapD (NMB0335), UniProt Q9K152, EC 2.3.1.117
  (S)-2,3,4,5-tetrahydrodipicolinate + succinyl-CoA + H2O = (S)-2-succinylamino-6-oxoheptanedioate + CoA [RHEA:17325]
  Location: Cytoplasm
  Evidence for the pathway: by sequence model
Step 3 of 3: Succinyl-diaminopimelate desuccinylase, gene dapE (NMB1530), UniProt Q9JYL2, EC 3.5.1.18
  N-succinyl-(2S,6S)-2,6-diaminopimelate + H2O => (2S,6S)-2,6-diaminopimelate + succinate [RHEA:22608] PMID:26186504
  Cofactors: Zn(2+), Co(2+)
  Regulation: Competitively inhibited by L-captopril with inhibition constant (Ki) of 2.8 uM.
  Evidence for the pathway: curator inference (PMID:26186504)

Sub-pathway: DL-2,6-diaminopimelate from LL-2,6-diaminopimelate
Step 1 of 1: Diaminopimelate epimerase, gene dapF (NMB0760), UniProt Q9K060, EC 5.1.1.7
  (2S,6S)-2,6-diaminopimelate = meso-2,6-diaminopimelate [RHEA:15393]
  Location: Cytoplasm
  Evidence for the pathway: by sequence model

Sub-pathway: L-lysine from DL-2,6-diaminopimelate
Step 1 of 1: Diaminopimelate decarboxylase, gene lysA (NMB1976), UniProt Q9JXM2, EC 4.1.1.20
  meso-2,6-diaminopimelate + H(+) = L-lysine + CO2 [RHEA:15101]
  Cofactors: pyridoxal 5'-phosphate
  Function: Specifically catalyzes the decarboxylation of meso-diaminopimelate (meso-DAP) to L-lysine.
  Evidence for the pathway: by sequence model
